Reaction: ATP + Coenzyme A + (3R)-3-Isopropenyl-6-oxoheptanoate <-> ADP + Phosphate + H2O + (3R)-3-Isopropenyl-6-oxoheptanoyl-CoA (SABIO-RK)